Relations of Homo sapiens SLC39A5 in HumanCyc, through Pathway Commons
These relations were computed from reaction records, so a cited paper may support only one of the underlying steps.

SLC39A5 controls transport of the chemical zinc(2+) [PMID 10364181, 10610721, 10681536, 11301334, 12032886, 12068297 and 11 more].